EC 1.14.18.8: 7alpha-hydroxycholest-4-en-3-one 12alpha-hydroxylase (BRENDA)
Reaction: 7alpha-hydroxycholest-4-en-3-one + 2 ferrocytochrome b5 + 2 H+ + O2 = 7alpha,12alpha-dihydroxycholest-4-en-3-one + 2 ferricytochrome b5 + + H2O
Class: Oxidoreductases > Acting on paired donors, with incorporation or reduction of molecular oxygen > With another compound as one donor, and incorporation of one atom of oxygen into the other donor
Synonyms: 7alpha-hydroxy-4-cholest-3-on3 12alpha-monooxygenase, 7alpha-hydroxy-4-cholesten-3-one 12alpha-monooxygenase, CYP12, CYP8B1, HCO 12alpha-hydroxylase, sterol 12alpha-hydroxylase